Caption: Multiple sensory pathways in α subgroup of Proteobacteria. The diagram presents a composite picture of the current understanding of signaling pathways in these bacteria. In R. centenum, CheA and CheY2 are fused into a single gene product. In all cases, CheY1 and CheY2 may interact to allow signal termination. R. sphaeroides also has a second sensory pathway, shown by the single-headed broken arrows. Abbreviations: R, CheR; B, CheB; W, CheW; A, CheA; P, phosphate; YII, CheY2; YI, CheY1; WII, CheW2; AII, CheA2; YIII, CheY3.
Paper: Bacterial Locomotion and Signal Transduction. Michael D. Manson, et al. J Bacteriol. 1998 Mar;180(5):1009-1022. PMC106986, F3
Pathway figure: Multiple sensory pathways in A subgroup of Proteobacteria
